Levodopa
Callithrix jacchus, Comparative Toxicogenomics Database, MeSH D007980

Interactions in context:
- Levodopa inhibits the reaction [Oxidopamine results in decreased expression of PDYN mRNA] (PMID 12373562)
- Levodopa promotes the reaction [Oxidopamine results in increased expression of PENK mRNA] (PMID 12373562)
